Organism: Homo sapiens

Subunits:
Integrin alpha-9 (ITGA9, UniProt Q13797). Integrin alpha-9/beta-1 (ITGA9:ITGB1) is a receptor for VCAM1, cytotactin and osteopontin. It recognizes the sequence A-E-I-D-G-I-E-L in cytotactin.
Integrin beta-1 (ITGB1, UniProt P05556)
Vascular endothelial growth factor C (VEGFC, UniProt P49767). Growth factor active in angiogenesis, and endothelial cell growth, stimulating their proliferation and migration and also has effects on the permeability of blood vessels. May function in angiogenesis of the venous and lymphatic vascular systems during embryogenesis, and also in the maintenance of differentiated lymphatic endothelium in adults. Binds and activates VEGFR-2 (KDR/FLK1) and VEGFR-3 (FLT4) receptors.

Enzyme or complex: ITGA9-ITGB1-VEGFC complex